Koduru2022 - Lactobacillus casei LC5 (BioModels MODEL2210190003): genome-scale metabolic model of Lacticaseibacillus casei
GEM reconstruction for Lactobacillus casei LC5

The model has 1131 reactions, 926 metabolites and 699 genes. Metabolites by compartment: cytosol 769, unknownCompartment2 157.

Subsystems (reactions, genes):
- Transport reactions: 171, 132
- Exchange: 149, 0
- Purine and pyrimidine metabolism: 136, 68
- Vitamin compounds metabolism: 93, 63
- Fatty acid biosynthesis: 85, 17
- Alternate carbon metabolism: 72, 85
- Not in pathways: 56, 61
- Glycerophospholipid metabolism: 28, 25
- Glycolysis / Gluconeogenesis: 27, 29
- Phenylalanine, tyrosine and tryptophan biosynthesis: 26, 22
- Aminoacyl-tRNA biosynthesis: 24, 25
- Terpenoid compounds metabolism: 23, 23
- Pyruvate metabolism: 22, 30
- Cysteine and methionine metabolism: 20, 13
- Lysine biosynthesis: 19, 15
- Starch and sucrose metabolism: 18, 17
- Peptidoglycan biosynthesis: 16, 13
- Alanine, aspartate and glutamate metabolism: 16, 19
- Glycine, serine and threonine metabolism: 13, 12
- Pentose phosphate pathway: 13, 14
- Heterolactic fermentation: 12, 15
- Butanoate metabolism: 10, 10
- Arginine and proline metabolism: 10, 10
- Histidine metabolism: 9, 14
- Valine, leucine and isoleucine degradation: 8, 8
- Propanoate metabolism: 8, 5
- Polyketide sugar unit biosynthesis: 7, 8
- Other amino acid metabolism: 6, 5
- Oxidative phosphorylation: 6, 20
- Glutathione metabolism: 6, 6
- Citrate cycle: 5, 9
- Lipoteichoic acid biosynthesis: 4, 11
- Valine, leucine and isoleucine biosynthesis: 4, 2
- Biomass synthesis: 3, 0
- Benzoate degradation: 3, 3
- Wall teichoic acid biosynthesis: 3, 6

Biomass reaction biomass equation: 2.57384 CRB_LCA + 0.03247 DNA_LCA + 0.000288 LTA_LCA + 2.6911 PROT_LCA + 0.14757 RNA_LCA + 27.2 ATP + 1e-05 Biotin + 1.8e-05 clpn_LCA + 0.0002 Coenzyme A + 27.2 H2O + 0.000164 lyspg_LCA + 0.0002 Nicotinamide adenine dinucleotide + 0.02383 peptido_LCA + 0.000625 pg_LCA + 1e-05 5,6,7,8-Tetrahydrofolate + 1e-05 Thiamine diphosphate + 0.0002 Undecaprenyl diphosphate => 27.2 ADP + 27.2 H+ + 27.2 Phosphate

Biomass reaction protein synthesis_LCA belonging to biomass version 6.0: 0.08302 L-Alanyl-tRNA(Ala) + 0.04492 L-Arginyl-tRNA(Arg) + 0.03743 L-Asparaginyl-tRNA(Asn) + 0.07767 L-Aspartyl-tRNA(Asp) + 0.306 ATP + 0.00177 L-Cysteinyl-tRNA(Cys) + 0.03544 L-Glutaminyl-tRNA(Gln) + 0.07248 L-Glutamyl-tRNA(Glu) + 0.08391 Glycyl-tRNA(Gly) + 2 GTP + 2.306 H2O + 0.02262 L-Histidyl-tRNA(His) + 0.06767 L-Isoleucyl-tRNA(Ile) + 0.08005 L-Leucyl-tRNA(Leu) + 0.06348 L-Lysine-tRNA (Lys) + 0.02793 L-Methionyl-tRNA (Met) + 0.03372 L-Phenylalanyl-tRNA(Phe) + 0.04396 L-Prolyl-tRNA(Pro) + 0.04097 L-Seryl-tRNA(Ser) + 0.06247 L-Threonyl-tRNA(Thr) + 0.00462 L-Tryptophanyl-tRNA(Trp) + 0.03209 L-Tyrosyl-tRNA(Tyr) + 0.08378 L-Valyl-tRNA(Val) => PROT_LCA + 0.306 ADP + 2 GDP + 2.306 H+ + 2.306 Phosphate + 0.08302 tRNA(Ala) + 0.04492 tRNA(Arg) + 0.03743 tRNA(Asn) + 0.07767 tRNA(Asp) + 0.00177 tRNA(Cys) + 0.10792 tRNA (Glu) + 0.08391 tRNA(Gly) + 0.02262 tRNA(His) + 0.06767 tRNA(Ile) + 0.08005 tRNA(Leu) + 0.06348 tRNA(Lys) + 0.02793 tRNA(Met) + 0.03372 tRNA(Phe) + 0.04396 tRNA(Pro) + 0.04097 tRNA(Ser) + 0.06247 tRNA(Thr) + 0.00462 tRNA(Trp) + 0.03209 tRNA(Tyr) + 0.08378 tRNA(Val)